Pathway figure: Pyruvate kinase inhibits proliferation during postnatal cerebellar neurogenesis and suppresses medulloblastoma formation
Paper: Pyruvate kinase inhibits proliferation during postnatal cerebellar neurogenesis and suppresses medulloblastoma formation. Katherine Tech, et al. Cancer Res. ;77(12):3217-3230. PMC5497486, F6

Caption: Comparison between SHH-treated CGNPs of indicated genotypes cultured for 24h with [1,6-13C] glucose, showing 13C labeling of ribose-labeled adenine nucleotides, and glutamate (mean±s.e.m). The diagram is provided to show how 13C glucose carbons accumulate in ribose and glutamate. P-values determined by Student’s t-tests. OxPPP=oxidative phase of pentose phosphate pathway; Non-OxPPP=non-oxidative phase of pentose phosphate pathway; GAP=glyceraldehyde-3-phosphate; X5P=xylulose-5-phosphate; E4P=erythrose-4-phosphate; F6P=fructose-6-phosphate; S7P=Sedoheptulose-7-phosphate; R5P=ribose-5-phosphate; Ru5P=ribulose-5-phosphate; LDH=lactate dehydrogenase; PDH=pyruvate dehydrogenase; PC=pyruvate carboxylase.
